A KEGG module

Reaction steps:
Step 1: (Glc)3 (GlcNAc)2 (Man)9 (Asn)1 => (Glc)2 (GlcNAc)2 (Man)9 (Asn)1. H2O + G00009 <=> beta-D-Glucose + G00171 (R05979, EC 3.2.1.106); catalysed by mannosyl-oligosaccharide glucosidase (MOGS, K01228). Genes: human MOGS; budding yeast CWH41; Arabidopsis AT1G24320, GCS1.
Step 2: (Glc)2 (GlcNAc)2 (Man)9 (Asn)1 => (Glc)1 (GlcNAc)2 (Man)9 (Asn)1. H2O + G00171 <=> D-Glucose + G00010 (R05980, EC 3.2.1.207); catalysed by mannosyl-oligosaccharide alpha-1,3-glucosidase (GANAB, K05546). Genes: human GANAB; budding yeast ROT2; Arabidopsis RSW3.
Step 3: (Glc)1 (GlcNAc)2 (Man)9 (Asn)1 => (GlcNAc)2 (Man)9 (Asn)1. H2O + G00010 <=> D-Glucose + G00011 (R05981, EC 3.2.1.207); catalysed by mannosyl-oligosaccharide alpha-1,3-glucosidase (GANAB, K05546). Genes: human GANAB; budding yeast ROT2; Arabidopsis RSW3.
Step 4: (GlcNAc)2 (Man)9 (Asn)1 => (GlcNAc)2 (Man)8 (Asn)1. H2O + G00011 <=> D-Mannose + G10694 (R06722, EC 3.2.1.209); catalysed by endoplasmic reticulum Man9GlcNAc2 1,2-alpha-mannosidase (MAN1B, MNS3, K23741). Genes: human MAN1B1; budding yeast MNS1; Arabidopsis MNS3.
Step 5: (GlcNAc)2 (Man)8 (Asn)1 => (GlcNAc)2 (Man)5 (Asn)1. G10694 + 3 H2O <=> G00012 + 3 D-Mannose (R12479, EC 3.2.1.113); catalysed by mannosyl-oligosaccharide alpha-1,2-mannosidase (MAN1A_C, MNS1_2, K01230). Genes: human MAN1A2, MAN1B1, MAN1A1, MAN1C1; budding yeast MNL2; Arabidopsis MNS1, MNS2.

Required orthologs, block by block:
Step 1: mannosyl-oligosaccharide glucosidase (MOGS, K01228)
Step 2: mannosyl-oligosaccharide alpha-1,3-glucosidase (GANAB, K05546)
Step 3: endoplasmic reticulum Man9GlcNAc2 1,2-alpha-mannosidase (MAN1B, MNS3, K23741)
Step 4: mannosyl-oligosaccharide alpha-1,2-mannosidase (MAN1A_C, MNS1_2, K01230)

Logical definition:
K01228 K05546 K23741 K01230

Name of this module: N-glycan precursor trimming
KEGG module M00073
Class: Pathway modules > Glycan metabolism > Glycan biosynthesis

Pathways:
* N-Glycan biosynthesis (map00510)
* Metabolic pathways (map01100)
